Causal activity model. Organism: Homo sapiens.

1. protein-lysine-acetyltransferase activity, enabled by KAT5 [PMID 30409912]
   input: NDC80 [PMID 30409912]
   part of: positive regulation of attachment of mitotic spindle microtubules to kinetochore [PMID 30409912]
   directly positively regulates (+) step 4 (NDC80 kinetochore adaptor activity) [PMID 30409912]
2. protein serine/threonine kinase activity, enabled by AURKB [PMID 30409912]
   input: NDC80 [PMID 30409912]
   part of: positive regulation of mitotic sister chromatid segregation [PMID 30409912]
   directly negatively regulates (-) step 4 (NDC80 kinetochore adaptor activity) [PMID 30409912]
3. NAD-dependent protein lysine deacetylase activity, enabled by SIRT1 [PMID 30409912]
   input: NDC80 [PMID 30409912]
   part of: negative regulation of attachment of mitotic spindle microtubules to kinetochore [PMID 30409912]
   directly negatively regulates (-) step 4 (NDC80 kinetochore adaptor activity) [PMID 30409912]
4. kinetochore adaptor activity, enabled by NDC80 [PMID 30409912]
   part of: attachment of mitotic spindle microtubules to kinetochore [PMID 30409912]
5. protein serine/threonine kinase activity, enabled by CDK1 [PMID 26829474]
   input: KAT5 [PMID 26829474]
   part of: positive regulation of mitotic sister chromatid segregation [PMID 26829474]
   directly positively regulates (+) step 6 (KAT5 protein-lysine-acetyltransferase activity) [PMID 26829474]
6. protein-lysine-acetyltransferase activity, enabled by KAT5 [PMID 26829474]
   input: AURKB [PMID 26829474]
   occurs in: kinetochore [PMID 26829474]
   part of: positive regulation of mitotic sister chromatid segregation [PMID 26829474]
   directly positively regulates (+) step 7 (AURKB protein serine/threonine kinase activity) [PMID 26829474]
7. protein serine/threonine kinase activity, enabled by AURKB [PMID 26829474]
   part of: positive regulation of mitotic sister chromatid segregation [PMID 26829474]

Gene products: AURKB, CDK1, KAT5, NDC80, SIRT1

Model: KAT5 regulation of the cytoskeleton by acetylation of proteins (Human)